A human gene variant entry

Variations
mutations; OmimVar: 165240

Networks
HH signaling (nt06501)

Diseases
Pallister-Hall syndrome (H00502)
Postaxial polydactyly (H01852)
Greig cephalopolysyndactyly syndrome (H02161)
Preaxial polydactyly (H02332)

Name of this variant: GLI3 mutation
KEGG variant 2737v1, Homo sapiens
Type: Loss of function
Gene: GLI3  transcriptional activator GLI3

References
Sasai N et al. Hedgehog Signal and Genetic Disorders. Front Genet 10:1103 (2019) doi:10.3389/fgene.2019.01103
